Subunit: CLIP1
Organism: Homo sapiens

Complexes listed under this subunit:
CLIP1, CLASP1 [KEGG-MEDICUS]
CLASP2 x4, CLIP1 x4 [KEGG-MEDICUS, PDB; PDB:8whh, PDB:8whi]